Singh2023 - Human rheumatoid arthritis synovial fibroblast signaling model (BioModels MODEL2307190001) (part 2 of 2)

Publication: doi:10.1038/s41540-023-00294-5

- JUN_phosphorylated: level 1 if MAPK14_phosphorylated = 0 and MAPK1_phosphorylated = 0 and MAPK8_phosphorylated = 0 and MAPK9_phosphorylated = 1 or MAPK14_phosphorylated = 0 and MAPK1_phosphorylated = 0 and MAPK8_phosphorylated = 1 or MAPK14_phosphorylated = 0 and MAPK1_phosphorylated = 1 or MAPK14_phosphorylated = 1; otherwise 0
   inputs: MAPK14_phosphorylated (activates), MAPK1_phosphorylated (activates), MAPK8_phosphorylated (activates), MAPK9_phosphorylated (activates)
- KLRK1HCSTMICB_complex: level 1 if HCSTKLRK1_complex = 1 and MICB = 1; otherwise 0
   inputs: HCSTKLRK1_complex (activates), MICB (activates)
- LBPCD14_complex: level 1 if LBP = 1; otherwise 0
   inputs: LBP (activates)
- LCK: level 1 if LCK_phosphorylated = 1 and NECTIN3PTPRCNECTIN1_complex = 0; otherwise 0
   inputs: LCK_phosphorylated (activates), NECTIN3PTPRCNECTIN1_complex (inhibits)
- LCP2: level 1 if LCP2_phosphorylated = 1 and PTPN11_phosphorylated = 0; otherwise 0
   inputs: LCP2_phosphorylated (activates), PTPN11_phosphorylated (inhibits)
- LCP2_phosphorylated: level 1 if LCP2 = 1 and ZAP70_phosphorylated = 1; otherwise 0
   inputs: LCP2 (activates), ZAP70_phosphorylated (activates)
- LTBP1: level 1 if COMP = 0; otherwise 0
   inputs: COMP (inhibits)
- LY96TLR24_complex: level 1 if LBPCD14_complex = 1 and LY96 = 1; otherwise 0
   inputs: LBPCD14_complex (activates), LY96 (activates)
- MAP2K1_phosphorylated: level 1 if BRAF_phosphorylated = 0 and MAP3K7_phosphorylated = 0 and MAP3K8_phosphorylated = 0 and PRKCD = 0 and RAF1_phosphorylated = 0 and TAB1TAB2TAK1_complex = 1 or BRAF_phosphorylated = 0 and MAP3K7_phosphorylated = 0 and MAP3K8_phosphorylated = 0 and PRKCD = 0 and RAF1_phosphorylated = 1 or BRAF_phosphorylated = 0 and MAP3K7_phosphorylated = 0 and MAP3K8_phosphorylated = 0 and PRKCD = 1 or BRAF_phosphorylated = 0 and MAP3K7_phosphorylated = 0 and MAP3K8_phosphorylated = 1 or BRAF_phosphorylated = 0 and MAP3K7_phosphorylated = 1 or BRAF_phosphorylated = 1; otherwise 0
   inputs: BRAF_phosphorylated (activates), MAP3K7_phosphorylated (activates), MAP3K8_phosphorylated (activates), PRKCD (activates), RAF1_phosphorylated (activates), TAB1TAB2TAK1_complex (activates)
- MAP2K2_phosphorylated: level 1 if BRAF_phosphorylated = 0 and MAP3K8_phosphorylated = 0 and PRKCD = 0 and RAF1_phosphorylated = 1 or BRAF_phosphorylated = 0 and MAP3K8_phosphorylated = 0 and PRKCD = 1 or BRAF_phosphorylated = 0 and MAP3K8_phosphorylated = 1 or BRAF_phosphorylated = 1; otherwise 0
   inputs: BRAF_phosphorylated (activates), MAP3K8_phosphorylated (activates), PRKCD (activates), RAF1_phosphorylated (activates)
- MAP2K3_phosphorylated: level 1 if MAP3K1_phosphorylated = 0 and MAP3K234 = 0 and MAP3K5_phosphorylated = 0 and RAC12 = 0 and TAB1TAB2TAK1_complex = 1 or MAP3K1_phosphorylated = 0 and MAP3K234 = 0 and MAP3K5_phosphorylated = 0 and RAC12 = 1 or MAP3K1_phosphorylated = 0 and MAP3K234 = 0 and MAP3K5_phosphorylated = 1 or MAP3K1_phosphorylated = 0 and MAP3K234 = 1 or MAP3K1_phosphorylated = 1; otherwise 0
   inputs: MAP3K1_phosphorylated (activates), MAP3K234 (activates), MAP3K5_phosphorylated (activates), RAC12 (activates), TAB1TAB2TAK1_complex (activates)
- MAP2K4_phosphorylated: level 1 if MAP3K1_phosphorylated = 0 and RAC12 = 1 or MAP3K1_phosphorylated = 1; otherwise 0
   inputs: MAP3K1_phosphorylated (activates), RAC12 (activates)
- MAP2K6_phosphorylated: level 1 if MAP3K1_phosphorylated = 0 and MAP3K5_phosphorylated = 0 and MAP3K7_phosphorylated = 0 and RAC12 = 0 and TAB1TAB2TAK1_complex = 1 or MAP3K1_phosphorylated = 0 and MAP3K5_phosphorylated = 0 and MAP3K7_phosphorylated = 0 and RAC12 = 1 or MAP3K1_phosphorylated = 0 and MAP3K5_phosphorylated = 0 and MAP3K7_phosphorylated = 1 or MAP3K1_phosphorylated = 0 and MAP3K5_phosphorylated = 1 or MAP3K1_phosphorylated = 1; otherwise 0
   inputs: MAP3K1_phosphorylated (activates), MAP3K5_phosphorylated (activates), MAP3K7_phosphorylated (activates), RAC12 (activates), TAB1TAB2TAK1_complex (activates)
- MAP2K7_phosphorylated: level 1 if MAP3K7_phosphorylated = 0 and TAB1TAB2TAK1_complex = 1 or MAP3K7_phosphorylated = 1; otherwise 0
   inputs: MAP3K7_phosphorylated (activates), TAB1TAB2TAK1_complex (activates)
- MAP3K14_phosphorylated: level 1 if MAP3K7_phosphorylated = 0 and TAB1TAB2TAK1_complex = 1 or MAP3K7_phosphorylated = 1; otherwise 0
   inputs: MAP3K7_phosphorylated (activates), TAB1TAB2TAK1_complex (activates)
- MAP3K1_phosphorylated: level 1 if MAP4K4_phosphorylated = 0 and RAC12 = 1 or MAP4K4_phosphorylated = 1; otherwise 0
   inputs: MAP4K4_phosphorylated (activates), RAC12 (activates)
- MAP3K5_phosphorylated: level 1 if DAXX = 0 and RAC12 = 0 and TRAF2 = 1 or DAXX = 0 and RAC12 = 1 or DAXX = 1; otherwise 0
   inputs: DAXX (activates), RAC12 (activates), TRAF2 (activates)
- MAP3K7_phosphorylated: level 1 if CAMK2A = 0 and TAB1TAB2TRAF6_complex = 1 or CAMK2A = 1; otherwise 0
   inputs: CAMK2A (activates), TAB1TAB2TRAF6_complex (activates)
- MAP3K8_phosphorylated: level 1 if AKT2_phosphorylated = 0 and IKK_complex = 1 and NFKB1MAP3K8_complex = 1 or AKT2_phosphorylated = 1 and NFKB1MAP3K8_complex = 1; otherwise 0
   inputs: AKT2_phosphorylated (activates), IKK_complex (activates), NFKB1MAP3K8_complex (activates)
- MAP4K1: level 1 if TGFB1TGFBR1_complex = 1; otherwise 0
   inputs: TGFB1TGFBR1_complex (activates)
- MAPK14_phosphorylated: level 1 if MAP2K3_phosphorylated = 0 and MAP2K6_phosphorylated = 1 and MAPK1_phosphorylated = 0 or MAP2K3_phosphorylated = 1 and MAPK1_phosphorylated = 0; otherwise 0
   inputs: MAP2K3_phosphorylated (activates), MAP2K6_phosphorylated (activates), MAPK1_phosphorylated (inhibits)
- MAPK1_empty: level 1 if DUSP4 = 0 and MAPK1_phosphorylated = 1; otherwise 0
   inputs: DUSP4 (inhibits), MAPK1_phosphorylated (activates)
- MAPK1_phosphorylated: level 1 if MAP2K1_phosphorylated = 0 and MAP2K2_phosphorylated = 0 and MAPK1_empty = 1 and PRKACG = 0 and TRAF2 = 0 and cGAS = 1 or MAP2K1_phosphorylated = 0 and MAP2K2_phosphorylated = 0 and MAPK1_empty = 1 and PRKACG = 0 and TRAF2 = 1 or MAP2K1_phosphorylated = 0 and MAP2K2_phosphorylated = 0 and MAPK1_empty = 1 and PRKACG = 1 or MAP2K1_phosphorylated = 0 and MAP2K2_phosphorylated = 1 and MAPK1_empty = 1 or MAP2K1_phosphorylated = 1 and MAPK1_empty = 1; otherwise 0
   inputs: MAP2K1_phosphorylated (activates), MAP2K2_phosphorylated (activates), MAPK1_empty (activates), PRKACG (activates), TRAF2 (activates), cGAS (activates)
- MAPK3_phosphorylated: level 1 if MAP2K1_phosphorylated = 0 and TRAF2 = 0 and cGAS = 1 or MAP2K1_phosphorylated = 0 and TRAF2 = 1 or MAP2K1_phosphorylated = 1; otherwise 0
   inputs: MAP2K1_phosphorylated (activates), TRAF2 (activates), cGAS (activates)
- MAPK8_phosphorylated: level 1 if MAP2K4_phosphorylated = 0 and MAP2K7_phosphorylated = 0 and MAP3K5_phosphorylated = 0 and MAPK3_complex = 1 and RAC12 = 0 and RAP1B_phosphorylated = 1 or MAP2K4_phosphorylated = 0 and MAP2K7_phosphorylated = 0 and MAP3K5_phosphorylated = 0 and MAPK3_complex = 1 and RAC12 = 1 or MAP2K4_phosphorylated = 0 and MAP2K7_phosphorylated = 0 and MAP3K5_phosphorylated = 1 and MAPK3_complex = 1 or MAP2K4_phosphorylated = 0 and MAP2K7_phosphorylated = 1 and MAPK3_complex = 1 or MAP2K4_phosphorylated = 1 and MAPK3_complex = 1; otherwise 0
   inputs: MAP2K4_phosphorylated (activates), MAP2K7_phosphorylated (activates), MAP3K5_phosphorylated (activates), MAPK3_complex (activates), RAC12 (activates), RAP1B_phosphorylated (activates)
- MAPK9_phosphorylated: level 1 if MAP2K4_phosphorylated = 0 and MAP2K7_phosphorylated = 1 or MAP2K4_phosphorylated = 1; otherwise 0
   inputs: MAP2K4_phosphorylated (activates), MAP2K7_phosphorylated (activates)
- MAPKAPK2_phosphorylated: level 1 if MAPK14_phosphorylated = 1; otherwise 0
   inputs: MAPK14_phosphorylated (activates)
- MCL1: level 1 if AKT2_phosphorylated = 1; otherwise 0
   inputs: AKT2_phosphorylated (activates)
- MDM2: level 1 if MDM2_rna = 1; otherwise 0
   inputs: MDM2_rna (activates)
- MDM2_phosphorylated: level 1 if AKT2_phosphorylated = 0 and MDM2 = 1 and TP53_phosphorylated_Cytoplasm = 1 or AKT2_phosphorylated = 1 and MDM2 = 1; otherwise 0
   inputs: AKT2_phosphorylated (activates), MDM2 (activates), TP53_phosphorylated_Cytoplasm (activates)
- MDM2_rna: level 1 if TP53_phosphorylated_Nucleus = 1; otherwise 0
   inputs: TP53_phosphorylated_Nucleus (activates)
- MIR155_rna: level 1 if DYNLRB1 = 0; otherwise 0
   inputs: DYNLRB1 (inhibits)
- MMP1: level 1 if MMP1_rna = 1; otherwise 0
   inputs: MMP1_rna (activates)
- MMP13: level 1 if NFKBN_complex = 1; otherwise 0
   inputs: NFKBN_complex (activates)
- MMP1_rna: level 1 if ETS1_phosphorylated = 1 and MIR155_rna = 0; otherwise 0
   inputs: ETS1_phosphorylated (activates), MIR155_rna (inhibits)
- MMP3: level 1 if MMP3_rna = 1; otherwise 0
   inputs: MMP3_rna (activates)
- MMP3_rna: level 1 if MIR155_rna = 0; otherwise 0
   inputs: MIR155_rna (inhibits)
- MMP9: level 1 if MMP9_rna = 1; otherwise 0
   inputs: MMP9_rna (activates)
- MMP9_rna: level 1 if NFKBN_complex = 1; otherwise 0
   inputs: NFKBN_complex (activates)
- MTORC1_complex: level 1 if AKT2_phosphorylated = 1; otherwise 0
   inputs: AKT2_phosphorylated (activates)
- MYD88: level 1 if IL1AIL1R1_complex = 0 and IL1BIL1R1_complex = 0 and TLR5 = 1 or IL1AIL1R1_complex = 0 and IL1BIL1R1_complex = 1 or IL1AIL1R1_complex = 1; otherwise 0
   inputs: IL1AIL1R1_complex (activates), IL1BIL1R1_complex (activates), TLR5 (activates)
- Matrix_Degradation_phenotype: level 1 if ADAMTS4 = 0 and MMP1 = 0 and MMP13 = 0 and MMP3 = 0 and MMP9 = 1 or ADAMTS4 = 0 and MMP1 = 0 and MMP13 = 0 and MMP3 = 1 or ADAMTS4 = 0 and MMP1 = 0 and MMP13 = 1 or ADAMTS4 = 0 and MMP1 = 1 or ADAMTS4 = 1; otherwise 0
   inputs: ADAMTS4 (activates), MMP1 (activates), MMP13 (activates), MMP3 (activates), MMP9 (activates)
- NCFCYBBCYBA_complex: level 1 if RAC12 = 0 and ca2_ion = 1 or RAC12 = 1; otherwise 0
   inputs: RAC12 (activates), ca2_ion (activates)
- NFAT5_phosphorylated: level 1 if CALCINEURIN = 0 and CALM13_phosphorylated = 0 and PPP3CB = 1 or CALCINEURIN = 0 and CALM13_phosphorylated = 1 or CALCINEURIN = 1; otherwise 0
   inputs: CALCINEURIN (activates), CALM13_phosphorylated (activates), PPP3CB (activates)
- NFATC1_Nucleus: level 1 if CALCINEURIN = 0 and IRF8_Cytoplasm = 0 and NFKB_complex = 1 or CALCINEURIN = 1 and IRF8_Cytoplasm = 0; otherwise 0
   inputs: CALCINEURIN (activates), IRF8_Cytoplasm (inhibits), NFKB_complex (activates)
- NFATC1_Secreted_Molecules: level 1 if FOS = 1 and IRF8_Nucleus = 0 and JUN_phosphorylated = 1 and NFATC1_Nucleus = 1; otherwise 0
   inputs: FOS (activates), IRF8_Nucleus (inhibits), JUN_phosphorylated (activates), NFATC1_Nucleus (activates)
- NFKBN_complex: level 1 if NFKB_complex = 1; otherwise 0
   inputs: NFKB_complex (activates)
- NFKB_complex: level 1 if COMMD1 = 0 and IKBANFKB1RELA_complex = 1 and IKK_complex = 1; otherwise 0
   inputs: COMMD1 (inhibits), IKBANFKB1RELA_complex (activates), IKK_complex (activates)
- NLK_phosphorylated: level 1 if MAP3K7_phosphorylated = 1; otherwise 0
   inputs: MAP3K7_phosphorylated (activates)
- NRAS: level 1 if GNAI3 = 0 and RASGRP3 = 0 and SOS1 = 0 and SRC_phosphorylated = 1 or GNAI3 = 0 and RASGRP3 = 0 and SOS1 = 1 or GNAI3 = 0 and RASGRP3 = 1 or GNAI3 = 1; otherwise 0
   inputs: GNAI3 (activates), RASGRP3 (activates), SOS1 (activates), SRC_phosphorylated (activates)
- Osteoclastogenesis_phenotype: level 1 if FOS = 0 and IL17A_Secreted_Molecules = 0 and IL1B_Secreted_Molecules = 0 and IL7_Secreted_Molecules = 0 and JUN_phosphorylated = 0 and NFATC1_Secreted_Molecules = 0 and TNFSF11_rna = 0 and TNF_Secreted_Molecules = 1 or FOS = 0 and IL17A_Secreted_Molecules = 0 and IL1B_Secreted_Molecules = 0 and IL7_Secreted_Molecules = 0 and JUN_phosphorylated = 0 and NFATC1_Secreted_Molecules = 0 and TNFSF11_rna = 1 or FOS = 0 and IL17A_Secreted_Molecules = 0 and IL1B_Secreted_Molecules = 0 and IL7_Secreted_Molecules = 0 and JUN_phosphorylated = 0 and NFATC1_Secreted_Molecules = 1 or FOS = 0 and IL17A_Secreted_Molecules = 0 and IL1B_Secreted_Molecules = 0 and IL7_Secreted_Molecules = 0 and JUN_phosphorylated = 1 or FOS = 0 and IL17A_Secreted_Molecules = 0 and IL1B_Secreted_Molecules = 0 and IL7_Secreted_Molecules = 1 or FOS = 0 and IL17A_Secreted_Molecules = 0 and IL1B_Secreted_Molecules = 1 or FOS = 0 and IL17A_Secreted_Molecules = 1 or FOS = 1; otherwise 0
   inputs: FOS (activates), IL17A_Secreted_Molecules (activates), IL1B_Secreted_Molecules (activates), IL7_Secreted_Molecules (activates), JUN_phosphorylated (activates), NFATC1_Secreted_Molecules (activates), TNFSF11_rna (activates), TNF_Secreted_Molecules (activates)
- PDE3A_phosphorylated: level 1 if AKT2_phosphorylated = 1; otherwise 0
   inputs: AKT2_phosphorylated (activates)
- PDGFAPDGFRA_complex: level 1 if PDGFA = 1; otherwise 0
   inputs: PDGFA (activates)
- PI345P_3_simple_molecule: level 1 if PI45P_2_simple_molecule = 1 and PIK3R5_phosphorylated = 1 and PTEN = 0; otherwise 0
   inputs: PI45P_2_simple_molecule (activates), PIK3R5_phosphorylated (activates), PTEN (inhibits)
- PIK3R5_phosphorylated: level 1 if CD19 = 0 and CD28 = 0 and CSK = 0 and EGFEGFR_complex = 0 and FGF1FGFR1_complex = 0 and GAB1 = 0 and GAB2_phosphorylated = 0 and GNAI3 = 0 and GNB1 = 0 and JAK1 = 0 and JAK3 = 0 and KLRK1HCSTMICB_complex = 0 and LCK = 0 and NRAS = 0 and PDGFAPDGFRA_complex = 0 and RAC12 = 0 and TRAF2 = 0 and ZAP70_phosphorylated = 1 or CD19 = 0 and CD28 = 0 and CSK = 0 and EGFEGFR_complex = 0 and FGF1FGFR1_complex = 0 and GAB1 = 0 and GAB2_phosphorylated = 0 and GNAI3 = 0 and GNB1 = 0 and JAK1 = 0 and JAK3 = 0 and KLRK1HCSTMICB_complex = 0 and LCK = 0 and NRAS = 0 and PDGFAPDGFRA_complex = 0 and RAC12 = 0 and TRAF2 = 1 or CD19 = 0 and CD28 = 0 and CSK = 0 and EGFEGFR_complex = 0 and FGF1FGFR1_complex = 0 and GAB1 = 0 and GAB2_phosphorylated = 0 and GNAI3 = 0 and GNB1 = 0 and JAK1 = 0 and JAK3 = 0 and KLRK1HCSTMICB_complex = 0 and LCK = 0 and NRAS = 0 and PDGFAPDGFRA_complex = 0 and RAC12 = 1 or CD19 = 0 and CD28 = 0 and CSK = 0 and EGFEGFR_complex = 0 and FGF1FGFR1_complex = 0 and GAB1 = 0 and GAB2_phosphorylated = 0 and GNAI3 = 0 and GNB1 = 0 and JAK1 = 0 and JAK3 = 0 and KLRK1HCSTMICB_complex = 0 and LCK = 0 and NRAS = 0 and PDGFAPDGFRA_complex = 1 or CD19 = 0 and CD28 = 0 and CSK = 0 and EGFEGFR_complex = 0 and FGF1FGFR1_complex = 0 and GAB1 = 0 and GAB2_phosphorylated = 0 and GNAI3 = 0 and GNB1 = 0 and JAK1 = 0 and JAK3 = 0 and KLRK1HCSTMICB_complex = 0 and LCK = 0 and NRAS = 1 or CD19 = 0 and CD28 = 0 and CSK = 0 and EGFEGFR_complex = 0 and FGF1FGFR1_complex = 0 and GAB1 = 0 and GAB2_phosphorylated = 0 and GNAI3 = 0 and GNB1 = 0 and JAK1 = 0 and JAK3 = 0 and KLRK1HCSTMICB_complex = 1 and LCK = 0 or CD19 = 0 and CD28 = 0 and CSK = 0 and EGFEGFR_complex = 0 and FGF1FGFR1_complex = 0 and GAB1 = 0 and GAB2_phosphorylated = 0 and GNAI3 = 0 and GNB1 = 0 and JAK1 = 0 and JAK3 = 1 and LCK = 0 or CD19 = 0 and CD28 = 0 and CSK = 0 and EGFEGFR_complex = 0 and FGF1FGFR1_complex = 0 and GAB1 = 0 and GAB2_phosphorylated = 0 and GNAI3 = 0 and GNB1 = 0 and JAK1 = 1 and LCK = 0 or CD19 = 0 and CD28 = 0 and CSK = 0 and EGFEGFR_complex = 0 and FGF1FGFR1_complex = 0 and GAB1 = 0 and GAB2_phosphorylated = 0 and GNAI3 = 0 and GNB1 = 1 and LCK = 0 or CD19 = 0 and CD28 = 0 and CSK = 0 and EGFEGFR_complex = 0 and FGF1FGFR1_complex = 0 and GAB1 = 0 and GAB2_phosphorylated = 0 and GNAI3 = 1 and LCK = 0 or CD19 = 0 and CD28 = 0 and CSK = 0 and EGFEGFR_complex = 0 and FGF1FGFR1_complex = 0 and GAB1 = 0 and GAB2_phosphorylated = 1 and LCK = 0 or CD19 = 0 and CD28 = 0 and CSK = 0 and EGFEGFR_complex = 0 and FGF1FGFR1_complex = 0 and GAB1 = 1 and LCK = 0 or CD19 = 0 and CD28 = 0 and CSK = 0 and EGFEGFR_complex = 0 and FGF1FGFR1_complex = 1 and LCK = 0 or CD19 = 0 and CD28 = 0 and CSK = 0 and EGFEGFR_complex = 1 and LCK = 0 or CD19 = 0 and CD28 = 0 and CSK = 1 and LCK = 0 or CD19 = 0 and CD28 = 1 and LCK = 0 or CD19 = 1 and LCK = 0; otherwise 0
   inputs: CD19 (activates), CD28 (activates), CSK (activates), EGFEGFR_complex (activates), FGF1FGFR1_complex (activates), GAB1 (activates), GAB2_phosphorylated (activates), GNAI3 (activates), GNB1 (activates), JAK1 (activates), JAK3 (activates), KLRK1HCSTMICB_complex (activates), LCK (inhibits), NRAS (activates), PDGFAPDGFRA_complex (activates), RAC12 (activates), TRAF2 (activates), ZAP70_phosphorylated (activates)
- PLCG1: level 1 if SYK = 1; otherwise 0
   inputs: SYK (activates)
- PMAIP1_Cytoplasm: level 1 if PMAIP1_rna = 1; otherwise 0
   inputs: PMAIP1_rna (activates)
- PMAIP1_Cytoplasm_active: level 1 if PMAIP1_Cytoplasm = 1; otherwise 0
   inputs: PMAIP1_Cytoplasm (activates)
- PMAIP1_rna: level 1 if TP53_phosphorylated_Nucleus = 1; otherwise 0
   inputs: TP53_phosphorylated_Nucleus (activates)
- PPP3CB: level 1 if CALM13_phosphorylated = 1; otherwise 0
   inputs: CALM13_phosphorylated (activates)
- PRKACG: level 1 if active_cAMP_simple_molecule = 1; otherwise 0
   inputs: active_cAMP_simple_molecule (activates)
- PRRT2: level 1 if ca2_ion = 1; otherwise 0
   inputs: ca2_ion (activates)
- PTK2B_phosphorylated: level 1 if CSK = 0 and ICAMITGB2ITGAL_complex = 1 or CSK = 1; otherwise 0
   inputs: CSK (activates), ICAMITGB2ITGAL_complex (activates)
- PTPN11_phosphorylated: level 1 if FGF1FGFR1_complex = 0 and GAB2_phosphorylated = 1 and actived_H_2_O_2_simple_molecule = 0 or FGF1FGFR1_complex = 1 and actived_H_2_O_2_simple_molecule = 0; otherwise 0
   inputs: FGF1FGFR1_complex (activates), GAB2_phosphorylated (activates), actived_H_2_O_2_simple_molecule (inhibits)
- PTPN6CD72_complex: level 1 if PTPN6 = 1; otherwise 0
   inputs: PTPN6 (activates)
- RAB5A: level 1 if RAB5A_rna = 1; otherwise 0
   inputs: RAB5A_rna (activates)
- RAB5A_rna: level 1 if MIR451A_rna = 0; otherwise 0
   inputs: MIR451A_rna (inhibits)
- RAC12: level 1 if CTNND1 = 0 and DOCK2CRKL_complex = 0 and DVL1_phosphorylated = 0 and LY96TLR24_complex = 0 and NRAS = 0 and PLXNB1 = 0 and PTK2B_phosphorylated = 0 and RHOA = 0 and VAV12_phosphorylated = 1 or CTNND1 = 0 and DOCK2CRKL_complex = 0 and DVL1_phosphorylated = 0 and LY96TLR24_complex = 0 and NRAS = 0 and PLXNB1 = 0 and PTK2B_phosphorylated = 1 and RHOA = 0 or CTNND1 = 0 and DOCK2CRKL_complex = 0 and DVL1_phosphorylated = 0 and LY96TLR24_complex = 0 and NRAS = 1 and PLXNB1 = 0 and RHOA = 0 or CTNND1 = 0 and DOCK2CRKL_complex = 0 and DVL1_phosphorylated = 0 and LY96TLR24_complex = 1 and PLXNB1 = 0 and RHOA = 0 or CTNND1 = 0 and DOCK2CRKL_complex = 0 and DVL1_phosphorylated = 1 and PLXNB1 = 0 and RHOA = 0 or CTNND1 = 0 and DOCK2CRKL_complex = 1 and PLXNB1 = 0 and RHOA = 0 or CTNND1 = 1 and PLXNB1 = 0 and RHOA = 0; otherwise 0
   inputs: CTNND1 (activates), DOCK2CRKL_complex (activates), DVL1_phosphorylated (activates), LY96TLR24_complex (activates), NRAS (activates), PLXNB1 (inhibits), PTK2B_phosphorylated (activates), RHOA (inhibits), VAV12_phosphorylated (activates)
- RAF1_phosphorylated: level 1 if DOCK2CRKL_complex = 0 and PRKCH = 0 and RAP1B_phosphorylated = 0 and YWHAQ = 1 or DOCK2CRKL_complex = 0 and PRKCH = 0 and RAP1B_phosphorylated = 1 or DOCK2CRKL_complex = 0 and PRKCH = 1 or DOCK2CRKL_complex = 1; otherwise 0
   inputs: DOCK2CRKL_complex (activates), PRKCH (activates), RAP1B_phosphorylated (activates), YWHAQ (activates)
- RANKRANKL_complex: level 1 if TNFSF11 = 1; otherwise 0
   inputs: TNFSF11 (activates)
- RAP1B_phosphorylated: level 1 if PRKACG = 0 and RAPGEF1 = 1 or PRKACG = 1; otherwise 0
   inputs: PRKACG (activates), RAPGEF1 (activates)
- RAPGEF1: level 1 if CRKL_phosphorylated = 1; otherwise 0
   inputs: CRKL_phosphorylated (activates)
- RASGRP3: level 1 if SOS1 = 1; otherwise 0
   inputs: SOS1 (activates)
- RHOA: level 1 if ARHGAP35_phosphorylated = 0 and ARHGDIB = 0 and ARHGEF1 = 0 and ARHGEF2 = 0 and PRKCH = 0 and VAV12_phosphorylated = 1 or ARHGAP35_phosphorylated = 0 and ARHGDIB = 0 and ARHGEF1 = 0 and ARHGEF2 = 0 and PRKCH = 1 or ARHGAP35_phosphorylated = 0 and ARHGDIB = 0 and ARHGEF1 = 0 and ARHGEF2 = 1 or ARHGAP35_phosphorylated = 0 and ARHGDIB = 0 and ARHGEF1 = 1 or ARHGAP35_phosphorylated = 0 and ARHGDIB = 1; otherwise 0
   inputs: ARHGAP35_phosphorylated (inhibits), ARHGDIB (activates), ARHGEF1 (activates), ARHGEF2 (activates), PRKCH (activates), VAV12_phosphorylated (activates)
- RIPK1TRAF6_complex: level 1 if RIPK1 = 1 and TICAM1TICAM2_complex = 1 and TRAF6 = 1; otherwise 0
   inputs: RIPK1 (activates), TICAM1TICAM2_complex (activates), TRAF6 (activates)
- RPS6KA1_phosphorylated: level 1 if MAPK1_phosphorylated = 0 and MAPK7 = 1 or MAPK1_phosphorylated = 1; otherwise 0
   inputs: MAPK1_phosphorylated (activates), MAPK7 (activates)
- RPS6KB1_phosphorylated: level 1 if AKT2_phosphorylated = 0 and MTORC1_complex = 1 or AKT2_phosphorylated = 1; otherwise 0
   inputs: AKT2_phosphorylated (activates), MTORC1_complex (activates)
- SHC2_phosphorylated: level 1 if CSK = 0 and EGFEGFR_complex = 0 and FYNCD3E_complex = 0 and PDGFAPDGFRA_complex = 0 and ZAP70_phosphorylated = 1 or CSK = 0 and EGFEGFR_complex = 0 and FYNCD3E_complex = 0 and PDGFAPDGFRA_complex = 1 or CSK = 0 and EGFEGFR_complex = 0 and FYNCD3E_complex = 1 or CSK = 0 and EGFEGFR_complex = 1 or CSK = 1; otherwise 0
   inputs: CSK (activates), EGFEGFR_complex (activates), FYNCD3E_complex (activates), PDGFAPDGFRA_complex (activates), ZAP70_phosphorylated (activates)
- SHP2GRB2_complex: level 1 if GRB2 = 1 and PTPN11_phosphorylated = 1; otherwise 0
   inputs: GRB2 (activates), PTPN11_phosphorylated (activates)
- SOCS3: level 1 if SOCS3_rna = 1; otherwise 0
   inputs: SOCS3_rna (activates)
- SOCS3_rna: level 1 if STAT3_phosphorylated_Nucleus = 1; otherwise 0
   inputs: STAT3_phosphorylated_Nucleus (activates)
- SOS1: level 1 if EGFEGFR_complex = 0 and FGF1FGFR1_complex = 0 and SHP2GRB2_complex = 1 or EGFEGFR_complex = 0 and FGF1FGFR1_complex = 1 or EGFEGFR_complex = 1; otherwise 0
   inputs: EGFEGFR_complex (activates), FGF1FGFR1_complex (activates), SHP2GRB2_complex (activates)
- SRC_phosphorylated: level 1 if IL18IL18R_complex = 1; otherwise 0
   inputs: IL18IL18R_complex (activates)
- STAT1STAT2_complex: level 1 if STAT1_phosphorylated_Cytoplasm = 1 and STAT2 = 1; otherwise 0
   inputs: STAT1_phosphorylated_Cytoplasm (activates), STAT2 (activates)
- STAT1_phosphorylated_Cytoplasm: level 1 if JAK2_phosphorylated = 0 and JAK3 = 1 and PTPN11_phosphorylated = 0 or JAK2_phosphorylated = 1 and PTPN11_phosphorylated = 0; otherwise 0
   inputs: JAK2_phosphorylated (activates), JAK3 (activates), PTPN11_phosphorylated (inhibits)
- STAT3_phosphorylated_Cytoplasm: level 1 if AKT2_phosphorylated = 0 and JAK1 = 0 and TYK2_phosphorylated = 1 and ZC3H12A = 0 or AKT2_phosphorylated = 0 and JAK1 = 1 and ZC3H12A = 0 or AKT2_phosphorylated = 1 and ZC3H12A = 0; otherwise 0
   inputs: AKT2_phosphorylated (activates), JAK1 (activates), TYK2_phosphorylated (activates), ZC3H12A (inhibits)
- STAT3_phosphorylated_Nucleus: level 1 if STAT3_phosphorylated_Cytoplasm = 1; otherwise 0
   inputs: STAT3_phosphorylated_Cytoplasm (activates)
- SYK: level 1 if ITAM = 1; otherwise 0
   inputs: ITAM (activates)
- TAB1TAB2TAK1_complex: level 1 if MAP4K1 = 0 and RIPK1TRAF6_complex = 0 and TRAF2TRAF5_complex = 0 and TRAF6_phosphorylated = 1 or MAP4K1 = 0 and RIPK1TRAF6_complex = 0 and TRAF2TRAF5_complex = 1 or MAP4K1 = 0 and RIPK1TRAF6_complex = 1 or MAP4K1 = 1; otherwise 0
   inputs: MAP4K1 (activates), RIPK1TRAF6_complex (activates), TRAF2TRAF5_complex (activates), TRAF6_phosphorylated (activates)
- TAB1TAB2TRAF6_complex: level 1 if IRAK1_Cytoplasm_active = 0 and IRAK4_Cytoplasm_active = 1 and TAB1TAB2_complex = 1 and TRAF6_phosphorylated = 1 or IRAK1_Cytoplasm_active = 1 and TAB1TAB2_complex = 1 and TRAF6_phosphorylated = 1; otherwise 0
   inputs: IRAK1_Cytoplasm_active (activates), IRAK4_Cytoplasm_active (activates), TAB1TAB2_complex (activates), TRAF6_phosphorylated (activates)
- TBK1IKBKE_complex: level 1 if TRAF3 = 1; otherwise 0
   inputs: TRAF3 (activates)
- TCFLEF: level 1 if NLK_phosphorylated = 0; otherwise 0
   inputs: NLK_phosphorylated (inhibits)
- TGFB1: level 1 if LEFTY2 = 0 and LTBP1 = 0; otherwise 0
   inputs: LEFTY2 (inhibits), LTBP1 (inhibits)
- TGFB1TGFBR1_complex: level 1 if TGFB1 = 1; otherwise 0
   inputs: TGFB1 (activates)
- TICAM1: level 1 if SARM1 = 0 and TICAM2 = 1; otherwise 0
   inputs: SARM1 (inhibits), TICAM2 (activates)
- TICAM1TICAM2_complex: level 1 if LY96TLR24_complex = 1; otherwise 0
   inputs: LY96TLR24_complex (activates)
- TICAM2: level 1 if LY96TLR24_complex = 1; otherwise 0
   inputs: LY96TLR24_complex (activates)
- TIRAPMYD88_complex: level 1 if LY96TLR24_complex = 1 and MYD88 = 1 and TIRAP = 1; otherwise 0
   inputs: LY96TLR24_complex (activates), MYD88 (activates), TIRAP (activates)
- TNFAIP3: level 1 if TNFAIP3_rna = 1; otherwise 0
   inputs: TNFAIP3_rna (activates)
- TNFAIP3_rna: level 1 if NFKBN_complex = 1; otherwise 0
   inputs: NFKBN_complex (activates)
- TNFRSF10A_rna: level 1 if TP53_phosphorylated_Nucleus = 1; otherwise 0
   inputs: TP53_phosphorylated_Nucleus (activates)
- TNFRSF10B_rna: level 1 if TP53_phosphorylated_Nucleus = 1; otherwise 0
   inputs: TP53_phosphorylated_Nucleus (activates)
- TNFSF11_rna: level 1 if NFKBN_complex = 1 and STAT3_phosphorylated_Nucleus = 1; otherwise 0
   inputs: NFKBN_complex (activates), STAT3_phosphorylated_Nucleus (activates)
- TNFTNFRSF1AB_complex: level 1 if TNF_Extracellular_Space = 1; otherwise 0
   inputs: TNF_Extracellular_Space (activates)
- TNF_Secreted_Molecules: level 1 if JUN_phosphorylated = 1 and MIR451A_rna = 0 and NFAT5_phosphorylated = 1 and NFKBN_complex = 1; otherwise 0
   inputs: JUN_phosphorylated (activates), MIR451A_rna (inhibits), NFAT5_phosphorylated (activates), NFKBN_complex (activates)
- TP53_phosphorylated_Cytoplasm: level 1 if MDM2_phosphorylated = 0; otherwise 0
   inputs: MDM2_phosphorylated (inhibits)
- TP53_phosphorylated_Nucleus: level 1 if TP53_phosphorylated_Cytoplasm = 1; otherwise 0
   inputs: TP53_phosphorylated_Cytoplasm (activates)
- TRADD_phosphorylated: level 1 if TNFTNFRSF1AB_complex = 1; otherwise 0
   inputs: TNFTNFRSF1AB_complex (activates)
- TRAF2: level 1 if IL1AIL1R1_complex = 1; otherwise 0
   inputs: IL1AIL1R1_complex (activates)
- TRAF2TRAF5_complex: level 1 if TRADD_phosphorylated = 1; otherwise 0
   inputs: TRADD_phosphorylated (activates)
- TRAF3: level 1 if TICAM1 = 1; otherwise 0
   inputs: TICAM1 (activates)
- TRAF3IP2_phosphorylated: level 1 if IL17AIL17RA_complex = 1; otherwise 0
   inputs: IL17AIL17RA_complex (activates)
- TRAF6_phosphorylated: level 1 if IRAK1IRAK4_complex = 0 and RANKRANKL_complex = 0 and TNFAIP3 = 0 and TRAF3IP2_phosphorylated = 1 and TRAF6 = 1 or IRAK1IRAK4_complex = 0 and RANKRANKL_complex = 1 and TNFAIP3 = 0 and TRAF6 = 1 or IRAK1IRAK4_complex = 1 and TNFAIP3 = 0 and TRAF6 = 1; otherwise 0
   inputs: IRAK1IRAK4_complex (activates), RANKRANKL_complex (activates), TNFAIP3 (inhibits), TRAF3IP2_phosphorylated (activates), TRAF6 (activates)
- TYK2_phosphorylated: level 1 if IFNA1B1IFNAR1R2_complex = 1; otherwise 0
   inputs: IFNA1B1IFNAR1R2_complex (activates)
- TYROBP_phosphorylated: level 1 if LCK_phosphorylated = 1; otherwise 0
   inputs: LCK_phosphorylated (activates)
- VAV12: level 1 if PTPN6CD72_complex = 0 and TXK = 1 and VAV12_phosphorylated = 1; otherwise 0
   inputs: PTPN6CD72_complex (inhibits), TXK (activates), VAV12_phosphorylated (activates)
- VAV12_phosphorylated: level 1 if CD19 = 0 and ICAMITGB2ITGAL_complex = 0 and LCP2_phosphorylated = 1 and VAV12 = 1 or CD19 = 0 and ICAMITGB2ITGAL_complex = 1 and VAV12 = 1 or CD19 = 1 and VAV12 = 1; otherwise 0
   inputs: CD19 (activates), ICAMITGB2ITGAL_complex (activates), LCP2_phosphorylated (activates), VAV12 (activates)
- WNTFRIZZLED_complex: level 1 if WNT5A = 1; otherwise 0
   inputs: WNT5A (activates)
- YWHAQ_rna: level 1 if FOXO1 = 1; otherwise 0
   inputs: FOXO1 (activates)
- YY1: level 1 if YY1_rna = 1; otherwise 0
   inputs: YY1_rna (activates)
- ZAP70: level 1 if PTPN6CD72_complex = 0 and ZAP70_phosphorylated = 1; otherwise 0
   inputs: PTPN6CD72_complex (inhibits), ZAP70_phosphorylated (activates)
- ZAP70_phosphorylated: level 1 if TYROBP_phosphorylated = 1 and ZAP70 = 1; otherwise 0
   inputs: TYROBP_phosphorylated (activates), ZAP70 (activates)
- ZC3H12A: level 1 if ZC3H12A_rna = 1; otherwise 0
   inputs: ZC3H12A_rna (activates)
- active_cAMP_simple_molecule: level 1 if PDE3A_phosphorylated = 0 and cAMP_simple_molecule = 1; otherwise 0
   inputs: PDE3A_phosphorylated (inhibits), cAMP_simple_molecule (activates)
- actived_H_2_O_2_simple_molecule: level 1 if H_2_O_2_simple_molecule = 1 and NCFCYBBCYBA_complex = 1; otherwise 0
   inputs: H_2_O_2_simple_molecule (activates), NCFCYBBCYBA_complex (activates)
- cGAS: level 1 if cGAS_rna = 1; otherwise 0
   inputs: cGAS_rna (activates)
- ca2CALM_complex: level 1 if CALM1 = 1 and ca2_ion = 1; otherwise 0
   inputs: CALM1 (activates), ca2_ion (activates)
- ca2_ion: level 1 if DVL1_phosphorylated = 0 and PLCG1 = 0 and TRAF6_phosphorylated = 1 or DVL1_phosphorylated = 0 and PLCG1 = 1 or DVL1_phosphorylated = 1; otherwise 0
   inputs: DVL1_phosphorylated (activates), PLCG1 (activates), TRAF6_phosphorylated (activates)
- p38MAPK_empty: level 1 if p38MAPK_rna = 1; otherwise 0
   inputs: p38MAPK_rna (activates)
- p38MAPK_phosphorylated: level 1 if MAP2K3_phosphorylated = 0 and MAP2K4_phosphorylated = 0 and MAP2K6_phosphorylated = 1 and RAB5A = 0 and p38MAPK_empty = 1 or MAP2K3_phosphorylated = 0 and MAP2K4_phosphorylated = 1 and RAB5A = 0 and p38MAPK_empty = 1 or MAP2K3_phosphorylated = 1 and RAB5A = 0 and p38MAPK_empty = 1; otherwise 0
   inputs: MAP2K3_phosphorylated (activates), MAP2K4_phosphorylated (activates), MAP2K6_phosphorylated (activates), RAB5A (inhibits), p38MAPK_empty (activates)
- p38MAPK_rna: level 1 if MIR451A_rna = 0; otherwise 0
   inputs: MIR451A_rna (inhibits)
- tBID: level 1 if BID = 1; otherwise 0
   inputs: BID (activates)